iDPM21RW: Model of Dolosigranulum pigrum 83VPs KB5 (BioModels MODEL2012220003): Biosynthesis of unsaturated fatty acids - general
Organism: Dolosigranulum pigrum
1 reaction.

1. Fatty-acid-CoA thioesterase (hexadecanoate), EC 3.1.2.2, 3.1.2.22
   H2O + Palmitoyl-CoA (n-C16:0CoA) → Coenzyme A + H+ + Hexadecanoate (n-C16:0)  (cytosol)